# CACNA1A
Type: protein
Organism: Homo sapiens
Identifier: O00555
Protein name: Voltage-dependent P/Q-type calcium channel subunit alpha-1A

Targets:
1. CACNA1A up-regulates Excitatory_synaptic_transmission (phenotype) (indirect). PMID 30849329
2. CACNA1A up-regulates the quantity of calcium(2+) (small molecule) by relocalization. PMID 30849329, PMID 20655485